# lysine methyltransferase 5B
Class: enzyme
Family: Histone methyltransferases (HMTs)
Genes: human KMT5B; mouse Kmt5b; rat Kmt5b

Ligands:
A-196 (inhibitor, inhibition; pIC50 7.6; human)